MYC-MAX-MIZ1
Signalling relations curated in SPIKE. Organism: Homo sapiens.
Repression complex

nature reviews cancer 2006. Vol. 6. pp 663

Complex with members: MYC, MAX, ZMIZ1
Downstream: MYC-MAX-MIZ1 inhibits (-) CDKN1A by transcription regulation [Brenner 2005, PMID 15616584]
Downstream: MYC-MAX-MIZ1 inhibits (-) CDKN2B by transcription regulation [Staller 2001, PMID 11283613]
Interacts with: DNMT3A (IP) [PMID 15616584]